# T-box(Phe) regulon

Organism: Staphylococcus aureus subsp. aureus N315
Source: RegPrecise 3
Regulator type: RNA regulatory element
Size: 2 genes in 1 operons
Method: comparative genomics reconstruction; positions are relative to the first gene's start codon

Regulated operons:
Operon pheS-pheT
  Element: ATAAACCAATAAAAA... at -300 (score 75.8)
  pheS (SA0985): Phenylalanyl-tRNA synthetase alpha chain (EC 6.1.1.20)
  pheT (SA0986): Phenylalanyl-tRNA synthetase beta chain (EC 6.1.1.20)

Biological process: Amino acid metabolism
Effector: Phe-tRNA
Regulator family: RF00230
Regulog: T-box(Phe) - Staphylococcaceae
